Regulator: TERB1
Type: protein
Organism: Homo sapiens
Identifier: Q8NA31
Protein name: Telomere repeats-binding bouquet formation protein 1

Targets:
- TERB1 is a component of TTM complex (complex). PMID 30718482
- TERB1 up-regulates the activity of TERF1 by relocalization; acting in TTM complex; target in Shelterin complex. PMID 33015044